MNXR113882: long-chain-aldehyde,FMNH2:oxygen oxidoreductase (1-hydroxylating, luminescing)

Reaction: FMNH2 (MNXM1107623) + an n-alkanal (MNXM726972) + O2 (MNXM735438) = FMN (MNXM1364147) + hn (MNXM162292) + Long-chain fatty acid (MNXM726858) + H2O (WATER)
Not balanced or not checked.
Compounds:
- FMNH2 (MNXM1107623; chebi:57618), C17H21N4O9P, charge -2, SMILES CC1=C(C)C=C2C(=C1)NC1=C(NC(=O)NC1=O)N2C[C@H](O)[C@H](O)[C@H](O)COP(=O)([O-])[O-]
- an n-alkanal (MNXM726972; chebi:12834), C3H5O*, charge 0, SMILES [*]CCC=O
- O2 (MNXM735438; chebi:15379), O2, charge 0, SMILES O=O
- FMN (MNXM1364147; chebi:17621), C17H21N4O9P, charge 0, SMILES CC1=C(C)C=C2C(=C1)N=C1C(=O)NC(=O)N=C1N2C[C@H](O)[C@H](O)[C@H](O)COP(=O)(O)O
- hn (MNXM162292; keggC:C00205)
- Long-chain fatty acid (MNXM726858; keggC:C00638), C3H5O2*, charge 0, SMILES [*]CCC(=O)O
- H2O (WATER; mnx:WATER), H2O, charge 0, SMILES [H]O[H]
EC numbers: 1.14.14.3 (bacterial luciferase)

The same reaction in each source database:
- KEGG R10551 (long-chain-aldehyde,FMNH2:oxygen oxidoreductase (1-hydroxylating, luminescing)): Long-chain aldehyde + Reduced FMN + Oxygen <=> Long-chain fatty acid + hn + FMN + H2O
